Target family: eEF2K subfamily
Class: enzyme

Members:
- eukaryotic elongation factor 2 kinase: EEF2K (eukaryotic elongation factor 2 kinase)